Type: synthetic organic

Targets:
1. δ receptor [OPRD1] (agonist, selective; pKi 10.2; human; PMID 18069089)
2. κ receptor [OPRK1] (agonist; pKi 6.7; human; PMID 18069089)
3. μ receptor [OPRM1] (agonist; pKi 8.0; human; PMID 18069089)

Ligand: UFP-512